Pathway figure: Microglial Phenotypic Transition: Signaling Pathways and Influencing Modulators Involved in Regulation in Central Nervous System Diseases
Paper: Microglial Phenotypic Transition: Signaling Pathways and Influencing Modulators Involved in Regulation in Central Nervous System Diseases. Jiaxin Li, et al. Front Cell Neurosci. 2021;15:736310. PMC8476879, F3
Possible Homo sapiens genes, matched automatically to the figure's text: MYD88, NLRP3, HLA-DRB1, SOCS3, LPA
Possible Mus musculus genes, matched automatically to the figure's text: Tlr4, Myd88, Nlrp3, Ad, Pd, ap, Jak2, Stat1, Socs3, Stat3

Caption: The signal pathways involved in the microglia phenotypic transition. Several signal pathways are involved in the regulation of the microglia phenotypic transformation, mainly including the TLR4/NF-κB pathway, NLR pathway and JAK/STAT pathway. Additionally, AMPK pathway and MAPK pathway can also affect the microglia phenotypic transition. These pathways influence neuroinflammation by regulating the microglia phenotypic transition, thus influencing the occurrence, development, and prognosis of CNS diseases. AD, Alzheimer’s disease; ALS, amyotrophic lateral sclerosis; CNS, central nervous system; MS, multiple sclerosis; NLR, NOD-like receptor; PD, Parkinson’s disease; SOCS3, suppressor of cytokine signaling 3; TLR, Toll-like receptor.
